Relations of Homo sapiens INPP5K in HumanCyc, through Pathway Commons
Pathway Commons derived these pairs by rule from the database's reactions. Any PMIDs belong to those reactions, and may not test the pair.

INPP5K catalyses a step that precedes the step catalysed by PLCB1 [PMID 10753883]; PLCB3 [PMID 10753883]; PLCB4 [PMID 10753883]; PLCG1 [PMID 10753883]; PLCH2 [PMID 10753883].